Functional interplay between long non-coding RNAs and the Wnt signaling cascade in osteosarcoma
Functional interplay between long non-coding RNAs and the Wnt signaling cascade in osteosarcoma. Jieyu He, et al. Cancer Cell Int. 2021;21:313. PMC8207720, F3

Emerging interplays between lncRNAs and Wnt signaling pathway. The schematic drawing shows the regulatory network of oncogenic and tumor suppressor lncRNAs in Wnt cascades to affect the expression of downstream target genes, which consequently contributes to the pathogenesis of osteosarcoma. Figure created with BioRender.com

Text mining of the figure suggests these Homo sapiens genes: LSINCT5, LINC01128, AFAP1-AS1, MMP2, EZH2, CRNDE, SNHG1, HNRNPL, APC, ITGB2-AS1, HNF1A-AS1, TMPO-AS1, CTNNB1, CXCR4, SNHG10, ZEB1, SIRT1, UCA1, HOTTIP, USP47, DLK1, DLX6-AS1, TUG1
